Pathway figure: Working model of LPS-induced RAGE signaling in sensory neurons innervating the upper airways
Paper: Lipopolysaccharides induce a RAGE-mediated sensitization of sensory neurons and fluid hypersecretion in the upper airways. Manoj Nair, et al. Sci Rep. 2021;11:8336. PMC8052339, F6
Automatic matches of the figure's words to Homo sapiens gene names (unchecked): TLR4, TRPV1, SRC, IL10, IL6, CREB1

Caption: Working model of LPS-induced RAGE signaling in sensory neurons innervating the upper airways. The schematic diagram summarizes the global protein changes in intracellular pathways and membrane receptors detected by in tDRG neurons from WT mice exposed to either PBS (control) or LPS, as revealed by mass spectrometry (MS)-based proteomics. Pathway proteins in red-arrow up indicate protein upregulation, and in yellow-arrow down indicate downregulation. All abbreviations correspond to nomenclature used in Table , except for: VGCC, voltage-gated Ca2+ channels; VGNC-Nav1.3, voltage-gated Na+ channel containing the Nav1.3 subunit.
